MNXR114176: 3,6-anhydro-alpha-L-galactopyranose:NADP+ 1-oxidoredutase

Reaction: 3,6-anhydro-L-galactonate + 2 H(+) + NADPH = NADP(+) + 3,6-anhydro-alpha-L-galactopyranose + H2O
Mass and charge balanced.
EC numbers: 1.2.1.92 (3,6-anhydro-alpha-L-galactose dehydrogenase)

The same reaction in each source database:
- KEGG R10862 (3,6-anhydro-alpha-L-galactopyranose:NADP+ 1-oxidoredutase): 3,6-Anhydro-alpha-L-galactopyranose + NADP+ + H2O <=> 3,6-Anhydro-L-galactonate + NADPH + H+
- Rhea 40803: 3,6-anhydro-alpha-L-galactopyranose + NADP(+) + H2O = 3,6-anhydro-L-galactonate + NADPH + 2 H(+)
